Proton-coupled folate transporter (SLC46A1, UniProt Q96NT5)

Organism: Homo sapiens

Transport:
Folic acid: Extracellular Space <=> Cytoplasm; transporter in Cell Membrane

Function:
Has been shown to act both as an intestinal proton- coupled high-affinity folate transporter and as an intestinal heme transporter which mediates heme uptake from the gut lumen into duodenal epithelial cells. The iron is then released from heme and may be transported into the bloodstream. Dietary heme iron is an important nutritional source of iron. Shows a higher affinity for folate than heme